One subsystem of iECSP_1301, a genome-scale metabolic model of Escherichia coli O157:H7 str. TW14359: 1 reaction and 1 gene.

1. Tryptophan transaminase, EC 2.6.1.27
   2-Oxoglutarate + L-Tryptophan <-> L-Glutamate + Indolepyruvate C11H8NO3  (cytosol)
   Genes: tyrB [ECSP_5150]
   Rhea 14095, 14094; KEGG R00684; MetaNetX MNXR104947

Subsystem: Tryptophan metabolism